Caption: Salicylate, the active aspirin metabolite, activates AMPK, leading to NRF2 release from KEAP1 and its nuclear translocation. Nuclear NRF2 partners with Maf proteins to activate ARE-driven transcription of the miR-34a/b/c cluster, while AMPK-dependent suppression of c-MYC further enhances this pathway, resulting in increased MET, apoptosis, and inhibition of metastatic progression. Created in BioRender. MARTINOTTI, S. (2026) https://BioRender.com/a8zkwo4 (accessed on 18 November 2025)
Paper: The Anti-Metastatic Role of Aspirin in Cancer: A Systematic Review. Rimsha Kanwal, et al. Int J Mol Sci. 2026 Feb;27(3). PMC12897594, F4
Pathway figure: Salicylate, the active aspirin metabolite, activates AMPK, leading to NRF2 release from KEAP1 and its nuclear translocation
